# SgaR regulon

Organism: Streptococcus agalactiae 2603V/R
Source: RegPrecise 3
Regulator type: Transcription factor
Regulation mode: repressor
Size: 7 genes in 2 operons
Method: comparative genomics reconstruction; positions are relative to the first gene's start codon

Regulated operons:
Operon sgaG
  Site: AACACATAAATGTGTG at -92 (score 5.4)
  sgaG (SAG1800): Predicted L-ascorbate-6-phosphate lactonase (EC 3.1.1.-)
Operon sgaT-sgaB-sgaC-sgaH-sgaU-sgaE
  Site: CACACTTAAGTGTGTA at -100 (score 4.2)
  sgaT (SAG1815): Ascorbate-specific PTS system, EIIC component
  sgaB (SAG1814): Ascorbate-specific PTS system, EIIB component (EC 2.7.1.69)
  sgaC (SAG1813): Ascorbate-specific PTS system, EIIA component (EC 2.7.1.-)
  sgaH (SAG1812): 3-keto-L-gulonate 6-phosphate decarboxylase
  sgaU (SAG1811): L-xylulose 5-phosphate 3-epimerase (EC 5.1.3.-)
  sgaE (SAG1810): L-ribulose-5-phosphate 4-epimerase (EC 5.1.3.4)

Biological process: Ascorbate utilization
Effector: HPr, phosphocarrier protein; SgaB, ascorbate-specific PTS system EIIB component
Regulator family: BglG
Regulator locus tag: SAG1801
Regulog: SgaR - Streptococcaceae
